Type: chemical
Organism: Homo sapiens

Targets:
- [this chemical] down-regulates the activity of OPRD1 by chemical inhibition. PMID 9686407
- [this chemical] down-regulates the activity of OPRK1 by chemical inhibition. PMID 9686407
- [this chemical] down-regulates the activity of OPRM1 by chemical inhibition. PMID 9686407

Regulator: Naltriben
Identifier: CID:5486827